Transport (pathway) (part 8 of 10)

ModelSEED model template for mycobacteria. Each reaction is followed by the functional roles that bring it into a model.

Gentiobiose [outside] <=> Gentiobiose [inside] (rxn29410; gapfilling)
L-Glucose [outside] <=> L-Glucose [inside] (rxn29411; gapfilling)
D-Mannosamine [outside] <=> D-Mannosamine [inside] (rxn29413; gapfilling)
Betadex [outside] <=> Betadex [inside] (rxn29414; gapfilling)
a-cyclodextrin [outside] <=> a-cyclodextrin [inside] (rxn29415; gapfilling)
cyclooctaamylose [outside] <=> cyclooctaamylose [inside] (rxn29416; gapfilling)
3-O-b-D-galactopyranosyl-D-arabinose [outside] <=> 3-O-b-D-galactopyranosyl-D-arabinose [inside] (rxn29417; gapfilling)
6-O-alpha-D-galactopyranosyl-D-gluconic acid [outside] <=> 6-O-alpha-D-galactopyranosyl-D-gluconic acid [inside] (rxn29418; gapfilling)
Sucralose [outside] <=> Sucralose [inside] (rxn29419; gapfilling)
2-Deoxy-D-galactose [outside] <=> 2-Deoxy-D-galactose [inside] (rxn29420; gapfilling)
L-ribose [outside] <=> L-ribose [inside] (rxn29421; gapfilling)
1-O-beta-D-glucopyranosyl-D-mannitol [outside] <=> 1-O-beta-D-glucopyranosyl-D-mannitol [inside] (rxn29422; gapfilling)
O-alpha-D-galactopyranosyl-(1->6)-O-alpha-D-galactopyranosyl-(1->2)-4-O-methyl-chiro-inositol [outside] <=> O-alpha-D-galactopyranosyl-(1->6)-O-alpha-D-galactopyranosyl-(1->2)-4-O-methyl-chiro-inositol [inside] (rxn29424; gapfilling)
Manninotriose [outside] <=> Manninotriose [inside] (rxn29427; gapfilling)
O-alpha-D-galactopyranosyl-(1->6)-O-alpha-D-galactopyranosyl-(1->2)-1D-chiro-inositol [outside] <=> O-alpha-D-galactopyranosyl-(1->6)-O-alpha-D-galactopyranosyl-(1->2)-1D-chiro-inositol [inside] (rxn29428; gapfilling)
fagopyritol B3 [outside] <=> fagopyritol B3 [inside] (rxn29429; gapfilling)
O-alpha-D-galactopyranosyl-(1->6)-O-alpha-D-galactopyranosyl-(1->3)-1D-chiro-inositol [outside] <=> O-alpha-D-galactopyranosyl-(1->6)-O-alpha-D-galactopyranosyl-(1->3)-1D-chiro-inositol [inside] (rxn29430; gapfilling)
O-alpha-D-galactopyranosyl-(1->6)-O-alpha-D-galactopyranosyl-(1->6)-O-alpha-D-galactopyranosyl-(1->3)-1D-chiro-inositol [outside] <=> O-alpha-D-galactopyranosyl-(1->6)-O-alpha-D-galactopyranosyl-(1->6)-O-alpha-D-galactopyranosyl-(1->3)-1D-chiro-inositol [inside] (rxn29431; gapfilling)
3,6-anhydrogalactofuranose [outside] <=> 3,6-anhydrogalactofuranose [inside] (rxn29432; gapfilling)
agarotetraose [outside] <=> agarotetraose [inside] (rxn29433; gapfilling)
beta-D-apiofuranosyl-(1->6)-D-glucose [outside] <=> beta-D-apiofuranosyl-(1->6)-D-glucose [inside] (rxn29434; gapfilling)
L-sorbosone 1,4-lactone [outside] <=> L-sorbosone 1,4-lactone [inside] (rxn29435; gapfilling)
L-sorbosone 2,6-lactone [outside] <=> L-sorbosone 2,6-lactone [inside] (rxn29436; gapfilling)
D-perosamine [outside] <=> D-perosamine [inside] (rxn29437; gapfilling)
Colitose [outside] <=> Colitose [inside] (rxn29438; gapfilling)
Abequose [outside] <=> Abequose [inside] (rxn29439; gapfilling)
tyvelose [outside] <=> tyvelose [inside] (rxn29440; gapfilling)
3,6-dideoxy-L-arabino-hexose [outside] <=> 3,6-dideoxy-L-arabino-hexose [inside] (rxn29441; gapfilling)
(3,6-dideoxy-4-C-(1-hydroxyethyl)-D-xylo-hexose [outside] <=> (3,6-dideoxy-4-C-(1-hydroxyethyl)-D-xylo-hexose [inside] (rxn29442; gapfilling)
3,6-dideoxy-D-ribo-hexose [outside] <=> 3,6-dideoxy-D-ribo-hexose [inside] (rxn29444; gapfilling)
alpha-D-Galp2,6S2-(1->3)-beta-D-Galp2S-(1->4)-alpha-D-Galp2,6S2-(1->3)-D-Galp2S [outside] <=> alpha-D-Galp2,6S2-(1->3)-beta-D-Galp2S-(1->4)-alpha-D-Galp2,6S2-(1->3)-D-Galp2S [inside] (rxn29445; gapfilling)
1,5-Anhydro-D-mannitol [outside] <=> 1,5-Anhydro-D-mannitol [inside] (rxn29446; gapfilling)
6,6-kestotetraose [outside] <=> 6,6-kestotetraose [inside] (rxn29447; gapfilling)
Glcp-alpha-octyl [outside] <=> Glcp-alpha-octyl [inside] (rxn29448; gapfilling)
Galf-beta-1,6-Glcp-alpha-octyl [outside] <=> Galf-beta-1,6-Glcp-alpha-octyl [inside] (rxn29449; gapfilling)
Manp-alpha-octyl [outside] <=> Manp-alpha-octyl [inside] (rxn29450; gapfilling)
Galp-alpha-octyl [outside] <=> Galp-alpha-octyl [inside] (rxn29451; gapfilling)
GlcNAcp-alpha-octyl [outside] <=> GlcNAcp-alpha-octyl [inside] (rxn29452; gapfilling)
beta-L-fucopyranose [outside] <=> beta-L-fucopyranose [inside] (rxn29453; gapfilling)
beta-L-Rhamnose [outside] <=> beta-L-Rhamnose [inside] (rxn29454; gapfilling)
L-rhamnitol [outside] <=> L-rhamnitol [inside] (rxn29455; gapfilling)
tetraacyldisaccharide-4-phosphate [outside] <=> tetraacyldisaccharide-4-phosphate [inside] (rxn29457; gapfilling)
beta-D-galactopyranoside, 1-methylethyl [outside] <=> beta-D-galactopyranoside, 1-methylethyl [inside] (rxn29458; gapfilling)
2-deoxy-2-fluoro-beta-D-galactopyranosyl fluoride [outside] <=> 2-deoxy-2-fluoro-beta-D-galactopyranosyl fluoride [inside] (rxn29459; gapfilling)
2-aminogalactopyranose [outside] <=> 2-aminogalactopyranose [inside] (rxn29460; gapfilling)
1,5-anhydro-2-deoxy-D-lyxo-hex-1-enitol [outside] <=> 1,5-anhydro-2-deoxy-D-lyxo-hex-1-enitol [inside] (rxn29461; gapfilling)
L-Gulose [outside] <=> L-Gulose [inside] (rxn29462; gapfilling)
D-Erythrulose [outside] <=> D-Erythrulose [inside] (rxn29463; gapfilling)
alpha-D-talose [outside] <=> alpha-D-talose [inside] (rxn29464; gapfilling)
Phycite [outside] <=> Phycite [inside] (rxn29465; gapfilling)
D-Erythrose [outside] <=> D-Erythrose [inside] (rxn29466; gapfilling)
L-Erythrulose [outside] <=> L-Erythrulose [inside] (rxn29467; gapfilling)
D-Chondrosamine [outside] <=> D-Chondrosamine [inside] (rxn29469; gapfilling)
D-Gulose [outside] <=> D-Gulose [inside] (rxn29470; gapfilling)
D-Idose [outside] <=> D-Idose [inside] (rxn29471; gapfilling)
L-Fuculose [outside] <=> L-Fuculose [inside] (rxn29474; gapfilling)
beta-L-lyxopyranose [outside] <=> beta-L-lyxopyranose [inside] (rxn29475; gapfilling)
L-Ribulose [outside] <=> L-Ribulose [inside] (rxn29476; gapfilling)
L-Sorbosone [outside] <=> L-Sorbosone [inside] (rxn29477; gapfilling)
C11476 [outside] <=> C11476 [inside] (rxn29478; gapfilling)
linear alpha-glucan [outside] <=> linear alpha-glucan [inside] (rxn29480; gapfilling)
D-Lyxose [outside] <=> D-Lyxose [inside] (rxn29481; gapfilling)
N-acetyl-beta-D-mannosamine [outside] <=> N-acetyl-beta-D-mannosamine [inside] (rxn29482; gapfilling)
D-Psicose [outside] <=> D-Psicose [inside] (rxn29484; gapfilling)
alpha-L-Rhamnose [outside] <=> alpha-L-Rhamnose [inside] (rxn29485; gapfilling)
L-Rhamnulose [outside] <=> L-Rhamnulose [inside] (rxn29486; gapfilling)
Ribitol [outside] <=> Ribitol [inside] (rxn29487; gapfilling)
D-erythro-pentulose [outside] <=> D-erythro-pentulose [inside] (rxn29488; gapfilling)
Volemulose [outside] <=> Volemulose [inside] (rxn29489; gapfilling)
D-Tagatose [outside] <=> D-Tagatose [inside] (rxn29490; gapfilling)
butane, 2,3,4-trihydroxy-, (R*,S*)- [outside] <=> butane, 2,3,4-trihydroxy-, (R*,S*)- [inside] (rxn29491; gapfilling)
H+ [inside] + Antibiotics [outside] <=> H+ [outside] + Antibiotics [inside] (rxn29492; gapfilling)
H+ [outside] + an alcohol group [outside] <=> H+ [inside] + an alcohol group [inside] (rxn29495; gapfilling)
Groups [outside] <=> Groups [inside] (rxn29497; gapfilling)
H2O [inside] + ATP [inside] + an alcohol group [outside] <=> ADP [inside] + Phosphate [inside] + H+ [inside] + an alcohol group [inside] (rxn29530; gapfilling)
Cu [outside] <=> Cu [inside] (rxn29531; gapfilling)
H+ [outside] + Sugar [outside] <=> H+ [inside] + Sugar [inside] (rxn29532; gapfilling)
H+ [outside] + Deoxynojirimycin [outside] <=> H+ [inside] + Deoxynojirimycin [inside] (rxn29533; gapfilling)
H+ [outside] + 1-deoxyxylonojirimycin [outside] <=> H+ [inside] + 1-deoxyxylonojirimycin [inside] (rxn29534; gapfilling)
H+ [outside] + 4-amino-4-deoxy-L-arabinose [outside] <=> H+ [inside] + 4-amino-4-deoxy-L-arabinose [inside] (rxn29536; gapfilling)
H+ [outside] + Levan n [outside] <=> H+ [inside] + Levan n [inside] (rxn29537; gapfilling)
H+ [outside] + 6G-kestotriose [outside] <=> H+ [inside] + 6G-kestotriose [inside] (rxn29538; gapfilling)
H+ [outside] + allolactose [outside] <=> H+ [inside] + allolactose [inside] (rxn29539; gapfilling)
H+ [outside] + alpha-D-Galactose [outside] <=> H+ [inside] + alpha-D-Galactose [inside] (rxn29540; gapfilling)
H+ [outside] + alpha-D-Glucose [outside] <=> H+ [inside] + alpha-D-Glucose [inside] (rxn29541; gapfilling)
H+ [outside] + alpha-Maltose [outside] <=> H+ [inside] + alpha-Maltose [inside] (rxn29542; gapfilling)
H+ [outside] + D-Altrose [outside] <=> H+ [inside] + D-Altrose [inside] (rxn29543; gapfilling)
H+ [outside] + D-Apiose [outside] <=> H+ [inside] + D-Apiose [inside] (rxn29544; gapfilling)
H+ [outside] + beta-D-Fructose [outside] <=> H+ [inside] + beta-D-Fructose [inside] (rxn29546; gapfilling)
H+ [outside] + beta-L-arabinopyranose [outside] <=> H+ [inside] + beta-L-arabinopyranose [inside] (rxn29547; gapfilling)
H+ [outside] + 1,6-kestotetraose [outside] <=> H+ [inside] + 1,6-kestotetraose [inside] (rxn29548; gapfilling)
H+ [outside] + beta-Cellobiose [outside] <=> H+ [inside] + beta-Cellobiose [inside] (rxn29549; gapfilling)
H+ [outside] + Cellotriose [outside] <=> H+ [inside] + Cellotriose [inside] (rxn29550; gapfilling)
H+ [outside] + Chitobiose [outside] <=> H+ [inside] + Chitobiose [inside] (rxn29551; gapfilling)
H+ [outside] + Kanosamine [outside] <=> H+ [inside] + Kanosamine [inside] (rxn29552; gapfilling)
H+ [outside] + (1,6)-beta-galactobiose [outside] <=> H+ [inside] + (1,6)-beta-galactobiose [inside] (rxn29554; gapfilling)
H+ [outside] + trigalacturonate [outside] <=> H+ [inside] + trigalacturonate [inside] (rxn29555; gapfilling)
H+ [outside] + UDP-2,3-diacetamido-2,3-dideoxy-alpha-D-glucuronate [outside] <=> H+ [inside] + UDP-2,3-diacetamido-2,3-dideoxy-alpha-D-glucuronate [inside] (rxn29556; gapfilling)
H+ [outside] + UDP-2,3-diacetamido-2,3-dideoxy-alpha-D-mannuronate [outside] <=> H+ [inside] + UDP-2,3-diacetamido-2,3-dideoxy-alpha-D-mannuronate [inside] (rxn29557; gapfilling)
H+ [outside] + alpha-L-fucopyranose [outside] <=> H+ [inside] + alpha-L-fucopyranose [inside] (rxn29558; gapfilling)
H+ [outside] + alpha-D-Aldosyl beta-D-fructoside [outside] <=> H+ [inside] + alpha-D-Aldosyl beta-D-fructoside [inside] (rxn29559; gapfilling)
H+ [outside] + alpha-D-Gal-(1->3)-alpha-D-Gal-(1->2)-beta-D-Fru [outside] <=> H+ [inside] + alpha-D-Gal-(1->3)-alpha-D-Gal-(1->2)-beta-D-Fru [inside] (rxn29561; gapfilling)
H+ [outside] + Mannosylfructose 6-phosphate [outside] <=> H+ [inside] + Mannosylfructose 6-phosphate [inside] (rxn29562; gapfilling)
H+ [outside] + Mannosylfructose [outside] <=> H+ [inside] + Mannosylfructose [inside] (rxn29563; gapfilling)
H+ [outside] + alpha-D-fructofuranose [outside] <=> H+ [inside] + alpha-D-fructofuranose [inside] (rxn29564; gapfilling)
H+ [outside] + Fructose(pyranose) [outside] <=> H+ [inside] + Fructose(pyranose) [inside] (rxn29565; gapfilling)
H+ [outside] + beta-D-fructopyranose [outside] <=> H+ [inside] + beta-D-fructopyranose [inside] (rxn29566; gapfilling)
H+ [outside] + alpha-L-fructopyranose [outside] <=> H+ [inside] + alpha-L-fructopyranose [inside] (rxn29567; gapfilling)
H+ [outside] + beta-L-fructopyranose [outside] <=> H+ [inside] + beta-L-fructopyranose [inside] (rxn29568; gapfilling)
H+ [outside] + alpha-L-fructofuranose [outside] <=> H+ [inside] + alpha-L-fructofuranose [inside] (rxn29569; gapfilling)
H+ [outside] + beta-L-fructofuranose [outside] <=> H+ [inside] + beta-L-fructofuranose [inside] (rxn29570; gapfilling)
H+ [outside] + Neuraminic acid [outside] <=> H+ [inside] + Neuraminic acid [inside] (rxn29571; gapfilling)
H+ [outside] + beta-D-Galactosyl-(1->4)-L-rhamnose [outside] <=> H+ [inside] + beta-D-Galactosyl-(1->4)-L-rhamnose [inside] (rxn29572; gapfilling)
H+ [outside] + beta-L-mannose [outside] <=> H+ [inside] + beta-L-mannose [inside] (rxn29573; gapfilling)
H+ [outside] + alpha-L-mannose [outside] <=> H+ [inside] + alpha-L-mannose [inside] (rxn29574; gapfilling)
H+ [outside] + Brachiose [outside] <=> H+ [inside] + Brachiose [inside] (rxn29575; gapfilling)
H+ [outside] + maltose-6-phosphate [outside] <=> H+ [inside] + maltose-6-phosphate [inside] (rxn29576; gapfilling)
H+ [outside] + D-Glucosyl-D-mannose [outside] <=> H+ [inside] + D-Glucosyl-D-mannose [inside] (rxn29577; gapfilling)
H+ [outside] + alpha-D-Lyxose [outside] <=> H+ [inside] + alpha-D-Lyxose [inside] (rxn29578; gapfilling)
H+ [outside] + 6G,6-kestotetraose [outside] <=> H+ [inside] + 6G,6-kestotetraose [inside] (rxn29579; gapfilling)
H+ [outside] + D-Iditol [outside] <=> H+ [inside] + D-Iditol [inside] (rxn29580; gapfilling)
H+ [outside] + L-Glucose [outside] <=> H+ [inside] + L-Glucose [inside] (rxn29581; gapfilling)
H+ [outside] + L-Iditol [outside] <=> H+ [inside] + L-Iditol [inside] (rxn29582; gapfilling)
H+ [outside] + Betadex [outside] <=> H+ [inside] + Betadex [inside] (rxn29583; gapfilling)
H+ [outside] + a-cyclodextrin [outside] <=> H+ [inside] + a-cyclodextrin [inside] (rxn29584; gapfilling)
H+ [outside] + cyclooctaamylose [outside] <=> H+ [inside] + cyclooctaamylose [inside] (rxn29585; gapfilling)
H+ [outside] + 3-O-b-D-galactopyranosyl-D-arabinose [outside] <=> H+ [inside] + 3-O-b-D-galactopyranosyl-D-arabinose [inside] (rxn29586; gapfilling)
H+ [outside] + 6-O-alpha-D-galactopyranosyl-D-gluconic acid [outside] <=> H+ [inside] + 6-O-alpha-D-galactopyranosyl-D-gluconic acid [inside] (rxn29587; gapfilling)
H+ [outside] + Sucralose [outside] <=> H+ [inside] + Sucralose [inside] (rxn29588; gapfilling)
H+ [outside] + 2-Deoxy-D-galactose [outside] <=> H+ [inside] + 2-Deoxy-D-galactose [inside] (rxn29589; gapfilling)
H+ [outside] + L-ribose [outside] <=> H+ [inside] + L-ribose [inside] (rxn29590; gapfilling)
H+ [outside] + 1-O-beta-D-glucopyranosyl-D-mannitol [outside] <=> H+ [inside] + 1-O-beta-D-glucopyranosyl-D-mannitol [inside] (rxn29591; gapfilling)
H+ [outside] + O-alpha-D-galactopyranosyl-(1->6)-O-alpha-D-galactopyranosyl-(1->2)-4-O-methyl-chiro-inositol [outside] <=> H+ [inside] + O-alpha-D-galactopyranosyl-(1->6)-O-alpha-D-galactopyranosyl-(1->2)-4-O-methyl-chiro-inositol [inside] (rxn29593; gapfilling)
H+ [outside] + Manninotriose [outside] <=> H+ [inside] + Manninotriose [inside] (rxn29596; gapfilling)
H+ [outside] + O-alpha-D-galactopyranosyl-(1->6)-O-alpha-D-galactopyranosyl-(1->2)-1D-chiro-inositol [outside] <=> H+ [inside] + O-alpha-D-galactopyranosyl-(1->6)-O-alpha-D-galactopyranosyl-(1->2)-1D-chiro-inositol [inside] (rxn29597; gapfilling)
H+ [outside] + fagopyritol B3 [outside] <=> H+ [inside] + fagopyritol B3 [inside] (rxn29598; gapfilling)
H+ [outside] + O-alpha-D-galactopyranosyl-(1->6)-O-alpha-D-galactopyranosyl-(1->3)-1D-chiro-inositol [outside] <=> H+ [inside] + O-alpha-D-galactopyranosyl-(1->6)-O-alpha-D-galactopyranosyl-(1->3)-1D-chiro-inositol [inside] (rxn29599; gapfilling)
H+ [outside] + O-alpha-D-galactopyranosyl-(1->6)-O-alpha-D-galactopyranosyl-(1->6)-O-alpha-D-galactopyranosyl-(1->3)-1D-chiro-inositol [outside] <=> H+ [inside] + O-alpha-D-galactopyranosyl-(1->6)-O-alpha-D-galactopyranosyl-(1->6)-O-alpha-D-galactopyranosyl-(1->3)-1D-chiro-inositol [inside] (rxn29600; gapfilling)
H+ [outside] + 3,6-anhydrogalactofuranose [outside] <=> H+ [inside] + 3,6-anhydrogalactofuranose [inside] (rxn29601; gapfilling)
H+ [outside] + agarotetraose [outside] <=> H+ [inside] + agarotetraose [inside] (rxn29602; gapfilling)
H+ [outside] + beta-D-apiofuranosyl-(1->6)-D-glucose [outside] <=> H+ [inside] + beta-D-apiofuranosyl-(1->6)-D-glucose [inside] (rxn29603; gapfilling)
H+ [outside] + L-sorbosone 1,4-lactone [outside] <=> H+ [inside] + L-sorbosone 1,4-lactone [inside] (rxn29604; gapfilling)
H+ [outside] + L-sorbosone 2,6-lactone [outside] <=> H+ [inside] + L-sorbosone 2,6-lactone [inside] (rxn29605; gapfilling)
H+ [outside] + D-perosamine [outside] <=> H+ [inside] + D-perosamine [inside] (rxn29606; gapfilling)
H+ [outside] + Colitose [outside] <=> H+ [inside] + Colitose [inside] (rxn29607; gapfilling)
H+ [outside] + Abequose [outside] <=> H+ [inside] + Abequose [inside] (rxn29608; gapfilling)
H+ [outside] + tyvelose [outside] <=> H+ [inside] + tyvelose [inside] (rxn29609; gapfilling)
H+ [outside] + 3,6-dideoxy-L-arabino-hexose [outside] <=> H+ [inside] + 3,6-dideoxy-L-arabino-hexose [inside] (rxn29610; gapfilling)
H+ [outside] + (3,6-dideoxy-4-C-(1-hydroxyethyl)-D-xylo-hexose [outside] <=> H+ [inside] + (3,6-dideoxy-4-C-(1-hydroxyethyl)-D-xylo-hexose [inside] (rxn29611; gapfilling)
H+ [outside] + 3,6-dideoxy-D-ribo-hexose [outside] <=> H+ [inside] + 3,6-dideoxy-D-ribo-hexose [inside] (rxn29613; gapfilling)
H+ [outside] + alpha-D-Galp2,6S2-(1->3)-beta-D-Galp2S-(1->4)-alpha-D-Galp2,6S2-(1->3)-D-Galp2S [outside] <=> H+ [inside] + alpha-D-Galp2,6S2-(1->3)-beta-D-Galp2S-(1->4)-alpha-D-Galp2,6S2-(1->3)-D-Galp2S [inside] (rxn29614; gapfilling)
H+ [outside] + 1,5-Anhydro-D-mannitol [outside] <=> H+ [inside] + 1,5-Anhydro-D-mannitol [inside] (rxn29615; gapfilling)
H+ [outside] + 6,6-kestotetraose [outside] <=> H+ [inside] + 6,6-kestotetraose [inside] (rxn29616; gapfilling)
H+ [outside] + Sorbose [outside] <=> H+ [inside] + Sorbose [inside] (rxn29617; gapfilling)
H+ [outside] + Glcp-alpha-octyl [outside] <=> H+ [inside] + Glcp-alpha-octyl [inside] (rxn29618; gapfilling)
H+ [outside] + Galf-beta-1,6-Glcp-alpha-octyl [outside] <=> H+ [inside] + Galf-beta-1,6-Glcp-alpha-octyl [inside] (rxn29619; gapfilling)
H+ [outside] + Manp-alpha-octyl [outside] <=> H+ [inside] + Manp-alpha-octyl [inside] (rxn29620; gapfilling)
H+ [outside] + Galp-alpha-octyl [outside] <=> H+ [inside] + Galp-alpha-octyl [inside] (rxn29621; gapfilling)
H+ [outside] + GlcNAcp-alpha-octyl [outside] <=> H+ [inside] + GlcNAcp-alpha-octyl [inside] (rxn29622; gapfilling)
H+ [outside] + beta-L-fucopyranose [outside] <=> H+ [inside] + beta-L-fucopyranose [inside] (rxn29623; gapfilling)
H+ [outside] + beta-D-Ribofuranose [outside] <=> H+ [inside] + beta-D-Ribofuranose [inside] (rxn29624; gapfilling)
H+ [outside] + Ribose [outside] <=> H+ [inside] + Ribose [inside] (rxn29625; gapfilling)
H+ [outside] + beta-L-Rhamnose [outside] <=> H+ [inside] + beta-L-Rhamnose [inside] (rxn29626; gapfilling)
H+ [outside] + L-rhamnitol [outside] <=> H+ [inside] + L-rhamnitol [inside] (rxn29627; gapfilling)
H+ [outside] + tetraacyldisaccharide-4-phosphate [outside] <=> H+ [inside] + tetraacyldisaccharide-4-phosphate [inside] (rxn29629; gapfilling)
H+ [outside] + beta-D-galactopyranoside, 1-methylethyl [outside] <=> H+ [inside] + beta-D-galactopyranoside, 1-methylethyl [inside] (rxn29630; gapfilling)
H+ [outside] + 2-deoxy-2-fluoro-beta-D-galactopyranosyl fluoride [outside] <=> H+ [inside] + 2-deoxy-2-fluoro-beta-D-galactopyranosyl fluoride [inside] (rxn29631; gapfilling)
H+ [outside] + 2-aminogalactopyranose [outside] <=> H+ [inside] + 2-aminogalactopyranose [inside] (rxn29632; gapfilling)
H+ [outside] + 1,5-anhydro-2-deoxy-D-lyxo-hex-1-enitol [outside] <=> H+ [inside] + 1,5-anhydro-2-deoxy-D-lyxo-hex-1-enitol [inside] (rxn29633; gapfilling)
H+ [outside] + L-Gulose [outside] <=> H+ [inside] + L-Gulose [inside] (rxn29634; gapfilling)
H+ [outside] + D-Erythrulose [outside] <=> H+ [inside] + D-Erythrulose [inside] (rxn29635; gapfilling)
H+ [outside] + alpha-D-talose [outside] <=> H+ [inside] + alpha-D-talose [inside] (rxn29636; gapfilling)
H+ [outside] + D-Lyxulose [outside] <=> H+ [inside] + D-Lyxulose [inside] (rxn29637; gapfilling)
H+ [outside] + D-Erythrose [outside] <=> H+ [inside] + D-Erythrose [inside] (rxn29638; gapfilling)
H+ [outside] + L-Erythrulose [outside] <=> H+ [inside] + L-Erythrulose [inside] (rxn29639; gapfilling)
H+ [outside] + beta-D-Glucose [outside] <=> H+ [inside] + beta-D-Glucose [inside] (rxn29641; gapfilling)
H+ [outside] + D-Glyceraldehyde [outside] <=> H+ [inside] + D-Glyceraldehyde [inside] (rxn29642; gapfilling)
H+ [outside] + D-Gulose [outside] <=> H+ [inside] + D-Gulose [inside] (rxn29643; gapfilling)
H+ [outside] + D-Idose [outside] <=> H+ [inside] + D-Idose [inside] (rxn29644; gapfilling)
H+ [outside] + kdo2-lipid a [outside] <=> H+ [inside] + kdo2-lipid a [inside] (rxn29646; gapfilling)
H+ [outside] + L-Fuculose [outside] <=> H+ [inside] + L-Fuculose [inside] (rxn29647; gapfilling)
H+ [outside] + L-Ribulose [outside] <=> H+ [inside] + L-Ribulose [inside] (rxn29649; gapfilling)
H+ [outside] + L-Sorbosone [outside] <=> H+ [inside] + L-Sorbosone [inside] (rxn29650; gapfilling)
H+ [outside] + C11476 [outside] <=> H+ [inside] + C11476 [inside] (rxn29651; gapfilling)
H+ [outside] + linear alpha-glucan [outside] <=> H+ [inside] + linear alpha-glucan [inside] (rxn29653; gapfilling)
H+ [outside] + D-Lyxose [outside] <=> H+ [inside] + D-Lyxose [inside] (rxn29654; gapfilling)
H+ [outside] + Maltose [outside] <=> H+ [inside] + Maltose [inside] (rxn29655; gapfilling)
H+ [outside] + Maltotetraose [outside] <=> H+ [inside] + Maltotetraose [inside] (rxn29656; gapfilling)
H+ [outside] + N-Acetyl-alpha-D-glucosamine 1-phosphate [outside] <=> H+ [inside] + N-Acetyl-alpha-D-glucosamine 1-phosphate [inside] (rxn29657; gapfilling)
H+ [outside] + N-Acetyl-beta-D-glucosamine [outside] <=> H+ [inside] + N-Acetyl-beta-D-glucosamine [inside] (rxn29658; gapfilling)
H+ [outside] + N-acetyl-beta-D-mannosamine [outside] <=> H+ [inside] + N-acetyl-beta-D-mannosamine [inside] (rxn29659; gapfilling)
H+ [outside] + N-Acetylmuramate [outside] <=> H+ [inside] + N-Acetylmuramate [inside] (rxn29661; gapfilling)
H+ [outside] + alpha-L-Rhamnose [outside] <=> H+ [inside] + alpha-L-Rhamnose [inside] (rxn29662; gapfilling)
H+ [outside] + L-Rhamnulose [outside] <=> H+ [inside] + L-Rhamnulose [inside] (rxn29663; gapfilling)
H+ [outside] + D-erythro-pentulose [outside] <=> H+ [inside] + D-erythro-pentulose [inside] (rxn29664; gapfilling)
H+ [outside] + Volemulose [outside] <=> H+ [inside] + Volemulose [inside] (rxn29665; gapfilling)
H+ [outside] + butane, 2,3,4-trihydroxy-, (R*,S*)- [outside] <=> H+ [inside] + butane, 2,3,4-trihydroxy-, (R*,S*)- [inside] (rxn29666; gapfilling)
H+ [outside] + Amino-Acids-20 [outside] <=> H+ [inside] + Amino-Acids-20 [inside] (rxn29668; gapfilling)
Cations [outside] <=> Cations [inside] (rxn29669; gapfilling)
Mn2+ [outside] <=> Mn2+ [inside] (rxn29671; gapfilling)
Trimethylsulfonium [outside] <=> Trimethylsulfonium [inside] (rxn29672; gapfilling)
H+ [outside] + OLIGOPEPTIDES [outside] <=> H+ [inside] + OLIGOPEPTIDES [inside] (rxn29673; gapfilling)
Hemes [outside] <=> Hemes [inside] (rxn29726; gapfilling)
Siroheme [outside] <=> Siroheme [inside] (rxn29728; gapfilling)
Tetracycline [inside] + Antibiotics [outside] <=> Tetracycline [outside] + Antibiotics [inside] (rxn29729; gapfilling)
Anions [outside] <=> Anions [inside] (rxn29731; gapfilling)
H2S [outside] <=> H2S [inside] (rxn29732; gapfilling)
GTP [outside] + H+ [inside] <=> GTP [inside] + H+ [outside] (rxn29736; gapfilling)
Phospholipids [outside] <=> Phospholipids [inside] (rxn29737; gapfilling)
H2O [inside] + ATP [inside] + Carbohydrates [outside] <=> ADP [inside] + Phosphate [inside] + H+ [inside] + Carbohydrates [inside] (rxn29738; gapfilling)
H2O [inside] + ATP [inside] + 4-amino-4-deoxy-L-arabinose [outside] => ADP [inside] + Phosphate [inside] + H+ [inside] + 4-amino-4-deoxy-L-arabinose [inside] (rxn29740; gapfilling)
H2O [inside] + ATP [inside] + Levan n [outside] => ADP [inside] + Phosphate [inside] + H+ [inside] + Levan n [inside] (rxn29741; gapfilling)
H2O [inside] + ATP [inside] + 6G-kestotriose [outside] => ADP [inside] + Phosphate [inside] + H+ [inside] + 6G-kestotriose [inside] (rxn29742; gapfilling)
H2O [inside] + ATP [inside] + D-Apiose [outside] => ADP [inside] + Phosphate [inside] + H+ [inside] + D-Apiose [inside] (rxn29743; gapfilling)
H2O [inside] + ATP [inside] + 1,6-kestotetraose [outside] => ADP [inside] + Phosphate [inside] + H+ [inside] + 1,6-kestotetraose [inside] (rxn29744; gapfilling)
H2O [inside] + ATP [inside] + maltose-6-phosphate [outside] => ADP [inside] + Phosphate [inside] + H+ [inside] + maltose-6-phosphate [inside] (rxn29746; gapfilling)
H2O [inside] + ATP [inside] + 6G,6-kestotetraose [outside] => ADP [inside] + Phosphate [inside] + H+ [inside] + 6G,6-kestotetraose [inside] (rxn29747; gapfilling)
H2O [inside] + ATP [inside] + D-Lyxitol [outside] => ADP [inside] + Phosphate [inside] + H+ [inside] + D-Lyxitol [inside] (rxn29748; gapfilling)
H2O [inside] + ATP [inside] + D-Iditol [outside] => ADP [inside] + Phosphate [inside] + H+ [inside] + D-Iditol [inside] (rxn29749; gapfilling)
H2O [inside] + ATP [inside] + D-Mannosamine [outside] => ADP [inside] + Phosphate [inside] + H+ [inside] + D-Mannosamine [inside] (rxn29750; gapfilling)
H2O [inside] + ATP [inside] + L-Iditol [outside] => ADP [inside] + Phosphate [inside] + H+ [inside] + L-Iditol [inside] (rxn29751; gapfilling)
H2O [inside] + ATP [inside] + Betadex [outside] => ADP [inside] + Phosphate [inside] + H+ [inside] + Betadex [inside] (rxn29752; gapfilling)
H2O [inside] + ATP [inside] + a-cyclodextrin [outside] => ADP [inside] + Phosphate [inside] + H+ [inside] + a-cyclodextrin [inside] (rxn29753; gapfilling)
H2O [inside] + ATP [inside] + cyclooctaamylose [outside] => ADP [inside] + Phosphate [inside] + H+ [inside] + cyclooctaamylose [inside] (rxn29754; gapfilling)
H2O [inside] + ATP [inside] + L-sorbosone 1,4-lactone [outside] => ADP [inside] + Phosphate [inside] + H+ [inside] + L-sorbosone 1,4-lactone [inside] (rxn29756; gapfilling)
H2O [inside] + ATP [inside] + L-sorbosone 2,6-lactone [outside] => ADP [inside] + Phosphate [inside] + H+ [inside] + L-sorbosone 2,6-lactone [inside] (rxn29757; gapfilling)
H2O [inside] + ATP [inside] + D-perosamine [outside] => ADP [inside] + Phosphate [inside] + H+ [inside] + D-perosamine [inside] (rxn29758; gapfilling)
H2O [inside] + ATP [inside] + 1,5-Anhydro-D-mannitol [outside] => ADP [inside] + Phosphate [inside] + H+ [inside] + 1,5-Anhydro-D-mannitol [inside] (rxn29759; gapfilling)
H2O [inside] + ATP [inside] + 6,6-kestotetraose [outside] => ADP [inside] + Phosphate [inside] + H+ [inside] + 6,6-kestotetraose [inside] (rxn29760; gapfilling)
H2O [inside] + ATP [inside] + Glcp-alpha-octyl [outside] => ADP [inside] + Phosphate [inside] + H+ [inside] + Glcp-alpha-octyl [inside] (rxn29761; gapfilling)
H2O [inside] + ATP [inside] + Galf-beta-1,6-Glcp-alpha-octyl [outside] => ADP [inside] + Phosphate [inside] + H+ [inside] + Galf-beta-1,6-Glcp-alpha-octyl [inside] (rxn29762; gapfilling)
H2O [inside] + ATP [inside] + Manp-alpha-octyl [outside] => ADP [inside] + Phosphate [inside] + H+ [inside] + Manp-alpha-octyl [inside] (rxn29763; gapfilling)
H2O [inside] + ATP [inside] + Galp-alpha-octyl [outside] => ADP [inside] + Phosphate [inside] + H+ [inside] + Galp-alpha-octyl [inside] (rxn29764; gapfilling)
H2O [inside] + ATP [inside] + GlcNAcp-alpha-octyl [outside] => ADP [inside] + Phosphate [inside] + H+ [inside] + GlcNAcp-alpha-octyl [inside] (rxn29765; gapfilling)
H2O [inside] + ATP [inside] + L-rhamnitol [outside] => ADP [inside] + Phosphate [inside] + H+ [inside] + L-rhamnitol [inside] (rxn29766; gapfilling)
H2O [inside] + ATP [inside] + Phycite [outside] => ADP [inside] + Phosphate [inside] + H+ [inside] + Phycite [inside] (rxn29767; gapfilling)
H2O [inside] + ATP [inside] + Dulcose [outside] => ADP [inside] + Phosphate [inside] + H+ [inside] + Dulcose [inside] (rxn29768; gapfilling)
H2O [inside] + ATP [inside] + Glycerol [outside] => ADP [inside] + Phosphate [inside] + H+ [inside] + Glycerol [inside] (rxn29769; gapfilling)
H2O [inside] + ATP [inside] + kdo2-lipid a [outside] => ADP [inside] + Phosphate [inside] + H+ [inside] + kdo2-lipid a [inside] (rxn29771; gapfilling)
H2O [inside] + ATP [inside] + L-Lyxitol [outside] => ADP [inside] + Phosphate [inside] + H+ [inside] + L-Lyxitol [inside] (rxn29772; gapfilling)
H2O [inside] + ATP [inside] + L-Sorbosone [outside] => ADP [inside] + Phosphate [inside] + H+ [inside] + L-Sorbosone [inside] (rxn29773; gapfilling)
H2O [inside] + ATP [inside] + linear alpha-glucan [outside] => ADP [inside] + Phosphate [inside] + H+ [inside] + linear alpha-glucan [inside] (rxn29774; gapfilling)
H2O [inside] + ATP [inside] + Neu5Ac [outside] => ADP [inside] + Phosphate [inside] + H+ [inside] + Neu5Ac [inside] (rxn29775; gapfilling)
H2O [inside] + ATP [inside] + Ribitol [outside] => ADP [inside] + Phosphate [inside] + H+ [inside] + Ribitol [inside] (rxn29777; gapfilling)
H2O [inside] + ATP [inside] + D-erythro-pentulose [outside] => ADP [inside] + Phosphate [inside] + H+ [inside] + D-erythro-pentulose [inside] (rxn29778; gapfilling)
H2O [inside] + ATP [inside] + Sorbitol [outside] => ADP [inside] + Phosphate [inside] + H+ [inside] + Sorbitol [inside] (rxn29779; gapfilling)
H2O [inside] + ATP [inside] + Xylitol [outside] => ADP [inside] + Phosphate [inside] + H+ [inside] + Xylitol [inside] (rxn29780; gapfilling)
deltaH [outside] <=> deltaH [inside] (rxn29781; gapfilling)
Arsenite [outside] <=> Arsenite [inside] (rxn29782; gapfilling)
FAD [outside] <=> FAD [inside] (rxn29783; gapfilling)
H+ [outside] + Hemes [outside] <=> H+ [inside] + Hemes [inside] (rxn29786; gapfilling)
Heme [outside] + H+ [outside] <=> Heme [inside] + H+ [inside] (rxn29788; gapfilling)
H+ [outside] + Siroheme [outside] <=> H+ [inside] + Siroheme [inside] (rxn29789; gapfilling)
H+ [outside] + Carbohydrates [outside] <=> H+ [inside] + Carbohydrates [inside] (rxn29790; gapfilling)
Na+ [outside] + Groups [outside] <=> Na+ [inside] + Groups [inside] (rxn29792; gapfilling)
Ca2+ [outside] + H+ [outside] <=> Ca2+ [inside] + H+ [inside] (rxn29824; gapfilling)
H+ [inside] + Polysaccharides [outside] <=> H+ [outside] + Polysaccharides [inside] (rxn29825; gapfilling)
H+ [inside] + Levan n [outside] <=> H+ [outside] + Levan n [inside] (rxn29827; gapfilling)
H+ [inside] + 6G-kestotriose [outside] <=> H+ [outside] + 6G-kestotriose [inside] (rxn29828; gapfilling)
H+ [inside] + 1,6-kestotetraose [outside] <=> H+ [outside] + 1,6-kestotetraose [inside] (rxn29829; gapfilling)
H+ [inside] + Chitobiose [outside] <=> H+ [outside] + Chitobiose [inside] (rxn29830; gapfilling)
H+ [inside] + trigalacturonate [outside] <=> H+ [outside] + trigalacturonate [inside] (rxn29832; gapfilling)
H+ [inside] + 6G,6-kestotetraose [outside] <=> H+ [outside] + 6G,6-kestotetraose [inside] (rxn29833; gapfilling)
H+ [inside] + Betadex [outside] <=> H+ [outside] + Betadex [inside] (rxn29834; gapfilling)
H+ [inside] + a-cyclodextrin [outside] <=> H+ [outside] + a-cyclodextrin [inside] (rxn29835; gapfilling)
H+ [inside] + cyclooctaamylose [outside] <=> H+ [outside] + cyclooctaamylose [inside] (rxn29836; gapfilling)
H+ [inside] + agarotetraose [outside] <=> H+ [outside] + agarotetraose [inside] (rxn29838; gapfilling)
H+ [inside] + 6,6-kestotetraose [outside] <=> H+ [outside] + 6,6-kestotetraose [inside] (rxn29839; gapfilling)
H+ [inside] + Glcp-alpha-octyl [outside] <=> H+ [outside] + Glcp-alpha-octyl [inside] (rxn29840; gapfilling)
H+ [inside] + Galf-beta-1,6-Glcp-alpha-octyl [outside] <=> H+ [outside] + Galf-beta-1,6-Glcp-alpha-octyl [inside] (rxn29841; gapfilling)
H+ [inside] + Manp-alpha-octyl [outside] <=> H+ [outside] + Manp-alpha-octyl [inside] (rxn29842; gapfilling)
H+ [inside] + Galp-alpha-octyl [outside] <=> H+ [outside] + Galp-alpha-octyl [inside] (rxn29843; gapfilling)
H+ [inside] + GlcNAcp-alpha-octyl [outside] <=> H+ [outside] + GlcNAcp-alpha-octyl [inside] (rxn29844; gapfilling)
H+ [inside] + kdo2-lipid a [outside] <=> H+ [outside] + kdo2-lipid a [inside] (rxn29845; gapfilling)
H+ [inside] + linear alpha-glucan [outside] <=> H+ [outside] + linear alpha-glucan [inside] (rxn29846; gapfilling)
H+ [outside] + Cu [outside] <=> H+ [inside] + Cu [inside] (rxn29848; gapfilling)
H2O [inside] + ATP [inside] + Enterobactin [outside] => ADP [inside] + Phosphate [inside] + H+ [inside] + Enterobactin [inside] (rxn29849; gapfilling)
H+ [outside] + deltaH [outside] <=> H+ [inside] + deltaH [inside] (rxn29850; gapfilling)
H+ [outside] + Nucleotides [outside] <=> H+ [inside] + Nucleotides [inside] (rxn29851; gapfilling)
H+ [outside] + cAMP [outside] <=> H+ [inside] + cAMP [inside] (rxn29853; gapfilling)
H+ [outside] + CDP [outside] <=> H+ [inside] + CDP [inside] (rxn29854; gapfilling)
CTP [outside] + H+ [outside] <=> CTP [inside] + H+ [inside] (rxn29855; gapfilling)
H+ [outside] + dADP [outside] <=> H+ [inside] + dADP [inside] (rxn29856; gapfilling)
H+ [outside] + dATP [outside] <=> H+ [inside] + dATP [inside] (rxn29857; gapfilling)
H+ [outside] + dCDP [outside] <=> H+ [inside] + dCDP [inside] (rxn29858; gapfilling)
H+ [outside] + dCMP [outside] <=> H+ [inside] + dCMP [inside] (rxn29859; gapfilling)
H+ [outside] + dCTP [outside] <=> H+ [inside] + dCTP [inside] (rxn29860; gapfilling)
H+ [outside] + dGDP [outside] <=> H+ [inside] + dGDP [inside] (rxn29861; gapfilling)
H+ [outside] + dGMP [outside] <=> H+ [inside] + dGMP [inside] (rxn29862; gapfilling)
H+ [outside] + dGTP [outside] <=> H+ [inside] + dGTP [inside] (rxn29863; gapfilling)
H+ [outside] + dUDP [outside] <=> H+ [inside] + dUDP [inside] (rxn29864; gapfilling)
H+ [outside] + dUMP [outside] <=> H+ [inside] + dUMP [inside] (rxn29865; gapfilling)
H+ [outside] + dUTP [outside] <=> H+ [inside] + dUTP [inside] (rxn29866; gapfilling)
GTP [outside] + H+ [outside] <=> GTP [inside] + H+ [inside] (rxn29868; gapfilling)
H+ [outside] + IMP [outside] <=> H+ [inside] + IMP [inside] (rxn29869; gapfilling)
H+ [outside] + dTDP [outside] <=> H+ [inside] + dTDP [inside] (rxn29870; gapfilling)